Pathway figure: Comparison of Metabolic Profiling of Arabidopsis Inflorescences Between Landsberg erecta and Columbia, and Meiosis-Defective Mutants by 1H-NMR Spectroscopy
Paper: Comparison of Metabolic Profiling of Arabidopsis Inflorescences Between Landsberg erecta and Columbia, and Meiosis-Defective Mutants by 1H-NMR Spectroscopy. Xiang Li, et al. Phenomics. 2021 Apr;1(2):73-89. PMC9590573, F5

Caption: Integration of metabolic change with the phenotypic difference between the inflorescences of Ler and Col-0, and the DSBR model. a Phenotypic difference between inflorescences of Ler and Col-0, and the metabolic change in the inflorescences of these two ecotypes. b Integration of metabolic profile into the DSBR model. Meiotic recombination is a conserved process that initiates from the formation of DSBs catalyzed by AtSPO11-1. A 3′ single-strand DNA overhang is produced by resecting the DSB ends. The overhang can invade into a non-sister chromatid with the help of AtRAD51 and AtDMC1 to form a D loop. AtPOL2A and AtRFC1 assist in synthesizing the leading strand and lagging strand, respectively, in the Type I CO pathway. Metabolites in the orange boxes denote significant increases in relevant recombination-defective mutants. Metabolites in blue boxes denote significant decreases and those in white boxes represent no significant change. Metabolite identities are listed in the abbreviation list
